Pathway: methylglyoxal degradation
Organism: Shewanella halifaxensis (strain HAW-EB4)

Class: Secondary metabolite metabolism

Sub-pathway: (R)-lactate from methylglyoxal
Step 2 of 2: Hydroxyacylglutathione hydrolase, gene gloB (Shal_1871), UniProt B0TRL8, EC 3.1.2.6
  an S-(2-hydroxyacyl)glutathione + H2O = a 2-hydroxy carboxylate + glutathione + H(+) [RHEA:21864]
  Cofactors: Zn(2+)
  Function: Thiolesterase that catalyzes the hydrolysis of S-D-lactoyl-glutathione to form glutathione and D-lactic acid.
  Evidence for the pathway: by sequence model
